A biosynthetic gene cluster
Organism: Streptomyces sp. (NCBI taxon 1931)
Biosynthetic class: NRPS, Type I
Locus: MN509472.2, positions 5861-42927. Evidence linking the locus to the compound: Knock-out studies; Enzymatic assays; Heterologous expression
Annotation: completeness unknown, quality questionable.

Genes, in cluster order
QKF54434.1 (84 aa, - strand): acyl carrier protein. predicted role: biosynthetic, additional; domains PP-binding
QKF54435.2 (2605 aa, - strand): nonribosomal peptide synthetase. predicted role: biosynthetic; domain order Condensation_Starter - AMP-binding - PCP - Condensation_LCL - AMP-binding - PCP - Epimerization - TIGR01720
QKF54436.1 (3198 aa, + strand): nonribosomal peptide synthetase. predicted role: biosynthetic; domain order NRPS-COM_Nterm - Cglyc - AMP-binding - PCP - Condensation_LCL - AMP-binding - PCP - Condensation_LCL - AMP-binding - PCP
QKF54437.1 (313 aa, + strand): dioxygenase. predicted role: biosynthetic, additional; domain order TauD
QKF54438.1 (3950 aa, + strand): nonribosomal peptide synthetase. predicted role: biosynthetic; domain order Condensation_LCL - AMP-binding - PCP - Epimerization - TIGR01720 - Condensation_DCL - AMP-binding - PCP - Condensation_LCL - AMP-binding - PCP - Thioesterase
QKF54439.1 (69 aa, + strand): MbtH protein. predicted role: biosynthetic, additional
QKF54440.2 (1136 aa, + strand): P450+A+T. predicted role: biosynthetic; domain order AMP-binding - PP-binding
QKF54441.1 (272 aa, + strand): alpha/beta hydrolase. predicted role: biosynthetic, additional; domains PF00561, Abhydrolase_6
QKF54442.2 (330 aa, + strand): O-methyltransferase. predicted role: biosynthetic, additional

Assembly line
Modules named Unk have no recorded position, so they may be out of order or listed twice.
Module Unk01 on QKF54435.2 (NRPS type1): adenylation selecting tyrosine [ATP-PPi exchange assay; Structure-based inference]
Module Unk02 on QKF54435.2 (NRPS type1): adenylation selecting tyrosine [Structure-based inference [PMID 34094195]]
Module Unk03 on QKF54436.1 (NRPS type1): adenylation selecting leucine [Structure-based inference [PMID 34094195]]
Module Unk04 on QKF54436.1 (NRPS type1): adenylation selecting aspartic acid [ATP-PPi exchange assay; Structure-based inference]
Module Unk05 on QKF54436.1 (NRPS type1): adenylation selecting serine [Structure-based inference [PMID 34094195]]
Module Unk06 on QKF54438.1 (NRPS type1): adenylation selecting 5-methoxytyrosine [ATP-PPi exchange assay [PMID 34094195]]
Module Unk07 on QKF54438.1 (NRPS type1): adenylation selecting leucine [Structure-based inference [PMID 34094195]]
Module Unk08 on QKF54438.1 (NRPS type1): adenylation selecting glycine [Structure-based inference [PMID 34094195]]
Module Unk09 on QKF54440.2 (NRPS type1): adenylation selecting tyrosine [ATP-PPi exchange assay [PMID 34094195]]

References: PMID 34094195, doi:10.1039/d0sc03469j

This cluster makes bosamycin A, bosamycin B, bosamycin C, bosamycin D and 2 more (MIBiG BGC0002581).

Compounds
bosamycin A: SMILES COC1=C(C[C@@H](NC(=O)[C@H](CO)NC(=O)[C@@H](NC(=O)[C@H](CC(C)C)NC(=O)[C@H](N)CC2=CC=C(O)C=C2)[C@@H](O)C(=O)O)C(=O)N[C@@H](CC(C)C)C(=O)NCC(=O)O)C=CC(O)=C1; database ids npatlas:NPA031579
bosamycin B: SMILES COC1=C(C[C@@H](NC(=O)[C@H](CO)NC(=O)[C@@H](NC(=O)[C@H](CC(C)C)NC(=O)[C@@H](CC2=CC=C(O)C=C2)NC(=O)[C@H](CC2=CC=C(O)C=C2)NC(N)=O)[C@@H](O)C(=O)O)C(=O)N[C@@H](CC(C)C)C(=O)NCC(=O)O)C=CC(O)=C1; database ids npatlas:NPA031580
bosamycin C: SMILES COC1=C(C[C@@H](NC(=O)[C@H](CO)NC(=O)[C@@H](NC(=O)[C@H](CC(C)C)NC(=O)[C@@H](CC2=CC=C(O)C=C2)NC(=O)[C@H](CC2=CC=C(O)C=C2)NC(=O)NC(=O)O)[C@@H](O)C(=O)O)C(=O)N[C@@H](CC(C)C)C(=O)NCC(=O)O)C=CC(O)=C1; database ids npatlas:NPA031581
bosamycin D: SMILES COC1=C(C[C@@H](NC(=O)[C@H](CO)NC(=O)[C@@H](NC(=O)[C@H](CC(C)C)NC(=O)[C@@H](CC2=CC=C(O)C=C2)NC(=O)[C@H](CC2=CC=C(O)C=C2)NC(C)=O)[C@@H](O)C(=O)O)C(=O)N[C@@H](CC(C)C)C(=O)NCC(=O)O)C=CC(O)=C1; database ids npatlas:NPA031582
bosamycin E: SMILES COC(=O)CNC(=O)[C@H](CC(C)C)NC(=O)[C@@H](CC1=C(OC)C=C(O)C=C1)NC(=O)[C@H](CO)NC(=O)[C@@H](NC(=O)[C@H](CC(C)C)NC(=O)[C@@H](CC1=CC=C(O)C=C1)NC(=O)[C@H](CC1=CC=C(O)C=C1)NC(=O)NC(=O)O)[C@@H](O)C(=O)O; database ids npatlas:NPA031583
bosamycin F: SMILES COC(=O)CNC(=O)[C@H](CC(C)C)NC(=O)[C@@H](CC1=C(OC)C=C(O)C=C1)NC(=O)[C@H](CO)NC(=O)[C@@H](NC(=O)[C@H](CC(C)C)NC(=O)[C@@H](CC1=CC=C(O)C=C1)NC(=O)[C@H](CC1=CC=C(O)C=C1)NC(C)=O)[C@@H](O)C(=O)O; database ids npatlas:NPA031584